L-lysine biosynthesis via DAP pathway in Trichormus variabilis (strain ATCC 29413 / PCC 7937) (Anabaena variabilis)

Class: Amino-acid biosynthesis

Sub-pathway: (S)-tetrahydrodipicolinate from L-aspartate
Step 4 of 4: 4-hydroxy-tetrahydrodipicolinate reductase, gene dapB (Ava_0474), UniProt Q3MFY8, EC 1.17.1.8
  (S)-2,3,4,5-tetrahydrodipicolinate + NAD(+) + H2O = (2S,4S)-4-hydroxy-2,3,4,5-tetrahydrodipicolinate + NADH + H(+) [RHEA:35323]
  (S)-2,3,4,5-tetrahydrodipicolinate + NADP(+) + H2O = (2S,4S)-4-hydroxy-2,3,4,5-tetrahydrodipicolinate + NADPH + H(+) [RHEA:35331]
  Location: Cytoplasm
  Evidence for the pathway: by sequence model

Sub-pathway: LL-2,6-diaminopimelate from (S)-tetrahydrodipicolinate (aminotransferase route)
Step 1 of 1: LL-diaminopimelate aminotransferase 1, gene dapL1 (Ava_2354), UniProt Q3MAL4, EC 2.6.1.83
  (2S,6S)-2,6-diaminopimelate + 2-oxoglutarate = (S)-2,3,4,5-tetrahydrodipicolinate + L-glutamate + H2O + H(+) [RHEA:23988]
  Cofactors: pyridoxal 5'-phosphate
  Function: Involved in the synthesis of meso-diaminopimelate (m-DAP or DL-DAP), required for both lysine and peptidoglycan biosynthesis. Catalyzes the direct conversion of tetrahydrodipicolinate to LL-diaminopimelate.
  Evidence for the pathway: by sequence model
Step 1 of 1: LL-diaminopimelate aminotransferase 2, gene dapL2 (Ava_1277), UniProt Q3MDN5, EC 2.6.1.83
  (2S,6S)-2,6-diaminopimelate + 2-oxoglutarate = (S)-2,3,4,5-tetrahydrodipicolinate + L-glutamate + H2O + H(+) [RHEA:23988]
  Cofactors: pyridoxal 5'-phosphate
  Function: Involved in the synthesis of meso-diaminopimelate (m-DAP or DL-DAP), required for both lysine and peptidoglycan biosynthesis. Catalyzes the direct conversion of tetrahydrodipicolinate to LL-diaminopimelate.
  Evidence for the pathway: by sequence model
